# SdaR regulon

Organism: Shewanella oneidensis MR-1
Source: RegPrecise 3
Regulator type: Transcription factor
Regulation mode: repressor
Size: 2 genes in 1 operons
Method: comparative genomics reconstruction; positions are relative to the first gene's start codon

Regulated operons:
- grtP-garK. Site: TTTTGTGCTCATGCACAAAA at -197 (score 6.5). Genes: grtP (SO1771): D-glycerate transporter, GntP family; garK (SO1770): Glycerate kinase (EC 2.7.1.31).

Biological process: Glycerate utilization
Effector: Glycerate
Regulator family: SdaR
Regulator locus tag: SO1774
Regulog: SdaR - Shewanellaceae
